ARFGEF1
Type: protein
Organism: Homo sapiens
Identifier: Q9Y6D6
Protein name: Brefeldin A-inhibited guanine nucleotide-exchange protein 1

Curated causal relations that act on it:
1. PRKACA (cAMP-dependent protein kinase catalytic subunit alpha) up-regulates the activity of ARFGEF1 by phosphorylation at Ser883 (EIAGKKIsMKETKEL).
  Evidence (PMID 16467138; Homo sapiens, Hep-G2 cell): Within 20 min after addition of 8-Br-cAMP, BIG1 accumulated in nuclei, and this effect was blocked by protein kinase A (PKA) inhibitors H-89 and PKI, suggesting a dependence on PKA-catalyzed phosphorylation.  Mutant BIG1 (S883A) in which Ala replaced Ser-883, a putative PKA phosphorylation site, did not move to the nucleus with cAMP addition, whereas replacement with Asp (S883D) resulted in nuclear accumulation of BIG1 without or with cAMP exposure, consistent with the mechanistic importance of a negative charge at that site